21,24-triacontadienal (cpd24946) in ModelSEED biochemistry

formula C30H56O, charge 0, mass 432.0; SMILES CCCCC/C=C/C/C=C/CCCCCCCCCCCCCCCCCCCC=O; InChIKey XWAKUGQONMFUJB-AVQMFFATSA-N

MetaCyc CPD-7890

Formed in:
- NADP + 1-Triacontanol <=> NADPH + 5 H+ + 21,24-triacontadienal (rxn36143, EC 1.1.1.71)
- NAD + 1-Triacontanol <=> NADH + 5 H+ + 21,24-triacontadienal (rxn36144, EC 1.1.1.71)
Consumed in:
- H2O + NADP + 2 H+ + 21,24-triacontadienal => NADPH + melissate (rxn36533, EC 1.2.1.5)
- H2O + NAD + 2 H+ + 21,24-triacontadienal => NADH + melissate (rxn36534, EC 1.2.1.5)